References for The Putative Vectorial Glycosyl Polymerization (VGP) Family (TC 4.D.1)

Arcones, I., C. Sacristán, and C. Roncero. (2016). Maintaining protein homeostasis: early and late endosomal dual recycling for the maintenance of intracellular pools of the plasma membrane protein Chs3. Mol. Biol. Cell 27: 4021-4032.
Cerca, N. and K.K. Jefferson. (2008). Effect of growth conditions on poly-N-acetylglucosamine expression and biofilm formation in Escherichia coli. FEMS Microbiol. Lett. 283: 36-41.
Chen, C.G., M.A. Gubbiotti, A. Kapoor, X. Han, Y. Yu, R.J. Linhardt, and R.V. Iozzo. (2020). Autophagic degradation of HAS2 in endothelial cells: A novel mechanism to regulate angiogenesis. Matrix Biol 90: 1-19.
Chen, D.D., Z.B. Wang, L.X. Wang, P. Zhao, C.H. Yun, and L. Bai. (2023). Structure, catalysis, chitin transport, and selective inhibition of chitin synthase. Nat Commun 14: 4776.
Davis, J.K. (2012). Combining polysaccharide biosynthesis and transport in a single enzyme: dual-function cell wall glycan synthases. Front Plant Sci 3: 138.
DeAngelis, P.L. and J. Zimmer. (2023). Hyaluronan synthases; mechanisms, myths, & mysteries of three types of unique bifunctional glycosyltransferases. Glycobiology. [Epub: Ahead of Print]
Fata Moradali, M., I. Donati, I.M. Sims, S. Ghods, and B.H. Rehm. (2015). Alginate Polymerization and Modification Are Linked in Pseudomonas aeruginosa. MBio 6:.
Gohlke, S., S. Muthukrishnan, and H. Merzendorfer. (2017). In Vitro and In Vivo Studies on the Structural Organization of Chs3 from Saccharomyces cerevisiae. Int J Mol Sci 18:.
Hubbard, C., J.T. McNamara, C. Azumaya, M.S. Patel, and J. Zimmer. (2012). The hyaluronan synthase catalyzes the synthesis and membrane translocation of hyaluronan. J. Mol. Biol. 418: 21-31.
Ichikawa, S., H. Sakiyama, G. Suzuki, K.I. Hidari, and Y. Hirabayashi. (1996). Expression cloning of a cDNA for human ceramide glucosyltransferase that catalyzes the first glycosylation step of glycosphingolipid synthesis. Proc. Natl. Acad. Sci. USA 93: 12654.
Maloney, F.P., J. Kuklewicz, R.A. Corey, Y. Bi, R. Ho, L. Mateusiak, E. Pardon, J. Steyaert, P.J. Stansfeld, and J. Zimmer. (2022). Structure, substrate recognition and initiation of hyaluronan synthase. Nature 604: 195-201.
Orlean, P. and D. Funai. (2019). Priming and elongation of chitin chains: Implications for chitin synthase mechanism. Cell Surf 5: 100017.
Schmerk, C.L., P.V. Welander, M.A. Hamad, K.L. Bain, M.A. Bernards, R.E. Summons, and M.A. Valvano. (2015). Elucidation of the Burkholderia cenocepacia hopanoid biosynthesis pathway uncovers functions for conserved proteins in hopanoid-producing bacteria. Environ Microbiol 17: 735-750.
Weigel, P.H. (2015). Hyaluronan Synthase: The Mechanism of Initiation at the Reducing End and a Pendulum Model for Polysaccharide Translocation to the Cell Exterior. Int J. Cell Biol. 2015: 367579.
Zhang, Z., X. Tian, J.Y. Lu, K. Boit, J. Ablaeva, F.T. Zakusilo, S. Emmrich, D. Firsanov, E. Rydkina, S.A. Biashad, Q. Lu, A. Tyshkovskiy, V.N. Gladyshev, S. Horvath, A. Seluanov, and V. Gorbunova. (2023). Increased hyaluronan by naked mole-rat Has2 improves healthspan in mice. Nature. [Epub: Ahead of Print]
Zhu, W., Y. Duan, J. Chen, H. Merzendorfer, X. Zou, and Q. Yang. (2022). SERCA interacts with chitin synthase and participates in cuticular chitin biogenesis in Drosophila. Insect Biochem Mol Biol 145: 103783.